Organism: Burkholderia cenocepacia (strain HI2424)

Member: D-(-)-3-hydroxybutyrate oligomer hydrolase, gene Bcen2424_0840, UniProt A0K516, EC 3.1.1.22
  (3R)-hydroxybutanoate dimer + H2O = 2 (R)-3-hydroxybutanoate + H(+) [RHEA:10172]
  Location: Secreted
  Evidence for the pathway: by sequence model

Pathway: butanoate metabolism (lipid metabolism) in Burkholderia cenocepacia (strain HI2424).
